Text mining of the figure suggests these Homo sapiens genes: XK, NLRP1, CXCR2, C3, ERVK-3, F13A1, C5, C5AR1, ABCA1

Caption: Thiol related proteins metabolic pathway in PCNSL patients
Paper: Simultaneous determination of 7 thiols associated proteins in lymphoma patients’serum and cerebrospinal fluid by UHPLC-HRMS technique. Qingkun Ma, et al. Sci Rep. 2025;15(NA). PMC12229638, F10
Pathway figure: Simultaneous determination of 7 thiols associated proteins in lymphoma patients’serum and cerebrospinal fluid by UHPLC-HRMS technique
